MNXR206254: reaction in the MetaNetX namespace

Reaction: 1-Eicosenoylglycerophosphocholine (Delta 11) ,Sn1-Lpc (20:1) [side 1] = 1-Eicosenoylglycerophosphocholine (Delta 11) ,Sn1-Lpc (20:1) [side 2]
Mass and charge balanced. Transport between compartments.
Compounds:
- 1-Eicosenoylglycerophosphocholine (Delta 11) ,Sn1-Lpc (20:1) (MNXM1560707; vmhM:pcholn201_hs), C28H57NO7P, charge 1, SMILES CCCCCCCCC=CCCCCCCCCCC(=O)OCC(O)COP(=O)(O)OCC[N+](C)(C)C

The same reaction in each source database:
- VMH PCHOLN201_HSt1e: 1-Eicosenoylglycerophosphocholine (Delta 11) ,Sn1-Lpc (20:1) [extracellular] => 1-Eicosenoylglycerophosphocholine (Delta 11) ,Sn1-Lpc (20:1) [cytosol]
